MYK-461
Mus musculus, Comparative Toxicogenomics Database, MeSH C000605992

Interactions in context:
- [MYK-461 results in decreased expression of CILP mRNA] which co-treated with MYH6 mRNA mutant form (PMID 26912705)
- [MYK-461 results in decreased expression of COL1A1 mRNA] which co-treated with MYH6 mRNA mutant form (PMID 26912705)
- [MYK-461 results in decreased expression of FBLN7 mRNA] which co-treated with MYH6 mRNA mutant form (PMID 26912705)
- MYK-461 results in decreased activity of [MYH6 protein binds to MYH7 protein] (PMID 26912705)
- [MYK-461 results in decreased expression of NPPA mRNA] which co-treated with MYH6 mRNA mutant form (PMID 26912705)
- [MYK-461 results in decreased expression of PAK3 mRNA] which co-treated with MYH6 mRNA mutant form (PMID 26912705)
- [MYK-461 results in decreased expression of POSTN mRNA] which co-treated with MYH6 mRNA mutant form (PMID 26912705)
- [MYK-461 results in decreased expression of SPP1 mRNA] which co-treated with MYH6 mRNA mutant form (PMID 26912705)
- [MYK-461 results in decreased expression of TGFB2 mRNA] which co-treated with MYH6 mRNA mutant form (PMID 26912705)
- [MYK-461 results in decreased expression of THBS4 mRNA] which co-treated with MYH6 mRNA mutant form (PMID 26912705)
- MYL2 gene mutant form affects the susceptibility to MYK-461 (PMID 33337957)

Effects on cell and tissue processes:
- MYK-461 results in increased negative regulation of cardiac muscle cell contraction, in Heart, Myocytes, Cardiac (PMID 37850394)
- [MYK-461 results in increased negative regulation of connective tissue replacement involved in inflammatory response wound healing] which co-treated with MYH6 mRNA mutant form, in Heart (PMID 26912705)
- MYK-461 affects regulation of cardiac muscle contraction, in Papillary Muscles (PMID 33337957)
